Reaction: sn-glycero-3-phospho-(1'-rac-glycerol) [side 1] + H(+) [side 1] + ADP [side 1] + phosphate [side 1] = sn-glycero-3-phospho-(1'-rac-glycerol) [side 2] + ATP [side 1] + H2O [side 1]
Mass and charge balanced. Transport between compartments.
Compounds:
- sn-glycero-3-phospho-(1'-rac-glycerol) (MNXM1106891; chebi:84515), C6H14O8P, charge -1, SMILES O=P([O-])(OCC(O)CO)OC[C@H](O)CO
- H(+) (MNXM1; mnx:PROTON), H, charge 1, SMILES [H+]
- ADP (MNXM40333; chebi:456216), C10H12N5O10P2, charge -3, SMILES NC1=NC=NC2=C1N=CN2[C@@H]1O[C@H](COP(=O)([O-])OP(=O)([O-])[O-])[C@@H](O)[C@H]1O
- phosphate (MNXM9; chebi:43474), HO4P, charge -2, SMILES [H]OP(=O)([O-])[O-]
- ATP (MNXM3; chebi:30616), C10H12N5O13P3, charge -4, SMILES NC1=NC=NC2=C1N=CN2[C@@H]1O[C@H](COP(=O)([O-])OP(=O)([O-])OP(=O)([O-])[O-])[C@@H](O)[C@H]1O
- H2O (WATER; mnx:WATER), H2O, charge 0, SMILES [H]O[H]

The same reaction in each source database:
- BiGG: ADP C10H12N5O10P2 [cytosol] + Glycerophosphoglycerol [cytosol] + H+ [cytosol] + Phosphate [cytosol] = ATP C10H12N5O13P3 [cytosol] + H2O H2O [cytosol] + Glycerophosphoglycerol [periplasm]
- ModelSEED: H2O [inside] + ATP [inside] + Glycerophosphoglycerol [outside] = ADP [inside] + Phosphate [inside] + H+ [inside] + Glycerophosphoglycerol [inside]

Names: Sn-glycerol-3-phosphoglycerol transport via ABC system (periplasm); sn-glycerol-3-phosphoglycerol transport via ABC system (periplasm); G3PGabcpp; sn-glycerol-3-phosphoglycerol transport via ABC system

Source identifiers: BiGG G3PGabcpp, ModelSEED rxn08561
MetaNetX MNXR99885
